Enzyme: Rps6ka4
Species: Mus musculus
Database: iPTMnet
Note: the organism is that of the substrates

Substrates (phosphorylation sites) (1):
- Atf1 (activating transcription factor 1): S63 (SIGNOR); PMID 11909979
